Text mining of the figure suggests these Mus musculus genes: Fasl, Fadd, Tradd

Caption: Illustration of the likely apoptosis pathway in action following C1q binding to SKOV3 cells. Exogenous treatment of SKOV3 cells with C1q and individual globular head modules can induce upregulation of TNF-α and Fas. TNF-α stimulation triggers two parallel, but contrasting, pathways: the pro-apoptotic caspase () and the anti-apoptotic NFκB-IκB inhibitor of apoptosis proteins (IAP) pathway (). The cell survival or death, however, depends upon interactions among the components of these two pathways as well as other factors such as mitochondrial dysfunction (, ). TNF-α can bind to TNF type I receptor (TNFR1), which is then internalized to first form a complex with TNFR1-associated DEATH domain, receptor-interacting protein 1 (RIP1), TNF receptor-associated factor 2 (TRAF2), and cellular inhibitor of apoptosis protein-1 (c-IAP1) (complex I), triggering the upregulation of nuclear factor-κB (NF-κB). A second complex (complex II) is later formed when complex I bind to Fas-associated protein with death domain (FADD), which is recruited upon activation of Fas (, ). Complex II subsequently causes downstream activation of apoptosis signal by activating caspase cascade, resulting in the cleavage of initiator caspase 8 and effector caspase 3 leading to apoptosis (, –). However, NF-κB upregulation may intersect apoptotic pathway as it can promote the induction of various cellular apoptosis inhibitors such as TRAF1, TRAF2, cIAP-1, c-IAP-2, and X-linked inhibitor of apoptosis protein (XIAP) (, ).
Paper: Human C1q Induces Apoptosis in an Ovarian Cancer Cell Line via Tumor Necrosis Factor Pathway. Anuvinder Kaur, et al. Front Immunol. 2016;7:599. PMC5174108, Figure 9
Pathway figure: Illustration of the likely apoptosis pathway in action following C1q binding to SKOV3 cells
